Organism: Homo sapiens
Source: miRTarBase
Content: experimentally tested microRNA to target interactions; genes are those of the organism named

Repressed targets with strong evidence (1):
- FOXO4 (forkhead box O4): Luciferase reporter assay, qRT-PCR, Western blot; PMID 25753202

Weak evidence from CLASH, PMID 23622248 (7):
MYH10, CTC1, ARPC1A, GPAM, PBX4, C1QBP, RPS23

microRNA: hsa-miR-1274a
